Equation: 2 indole-3-pyruvate + 2 ATP = didemethylasterriquinone D + 2 AMP + 2 diphosphate + H(+)
Left side:
- 2 x indole-3-pyruvate [3-(indol-3-yl)pyruvate]: CHEBI:17640; formula C11H8NO3, charge -1; SMILES O=C([O-])C(=O)Cc1c[nH]c2ccccc12
- 2 x ATP [ATP(4−)]: CHEBI:30616; formula C10H12N5O13P3, charge -4; SMILES Nc1ncnc2c1ncn2[C@@H]1O[C@H](COP(=O)([O-])OP(=O)([O-])OP(=O)([O-])[O-])[C@@H](O)[C@H]1O
Right side:
- didemethylasterriquinone D [didemethylasterriquinone D(1−)]: CHEBI:192553; formula C22H13N2O4, charge -1; SMILES O=C1C(O)=C(c2c[nH]c3ccccc23)C(=O)C([O-])=C1c1c[nH]c2ccccc12
- H(+) [hydron]: CHEBI:15378; formula H, charge 1; SMILES [H+]
- 2 x AMP [adenosine 5'-monophosphate(2−)]: CHEBI:456215; formula C10H12N5O7P, charge -2; SMILES Nc1ncnc2c1ncn2[C@@H]1O[C@H](COP(=O)([O-])[O-])[C@@H](O)[C@H]1O
- 2 x diphosphate [diphosphate(3−)]: CHEBI:33019; formula HO7P2, charge -3; SMILES O=P([O-])([O-])OP(=O)([O-])O
Reaction SMILES (left to right): O=C([O-])C(=O)CC1=CNC2=C1C=CC=C2.O=C([O-])C(=O)CC1=CNC2=C1C=CC=C2.NC1=NC=NC2=C1N=CN2[C@@H]1O[C@H](COP(=O)([O-])OP(=O)([O-])OP(=O)([O-])[O-])[C@@H](O)[C@H]1O.NC1=NC=NC2=C1N=CN2[C@@H]1O[C@H](COP(=O)([O-])OP(=O)([O-])OP(=O)([O-])[O-])[C@@H](O)[C@H]1O>>O=C1C([O-])=C(/C2=C/NC3=CC=CC=C32)C(=O)C(O)=C1C1=CNC2=CC=CC=C21.NC1=NC=NC2=C1N=CN2[C@@H]1O[C@H](COP(=O)([O-])[O-])[C@@H](O)[C@H]1O.NC1=NC=NC2=C1N=CN2[C@@H]1O[C@H](COP(=O)([O-])[O-])[C@@H](O)[C@H]1O.O=P([O-])([O-])OP(=O)([O-])O.O=P([O-])([O-])OP(=O)([O-])O.[H+]
Status: approved, chemically balanced.

Enzymes curated in Swiss-Prot (1 proteins, 1 organisms):
- Aspergillus nidulans (strain FGSC A4 / ATCC 38163 / CBS 112.46 / NRRL 194 / M139) (Emericella nidulans): tdiA (A7XRY0; physiological direction left-to-right; experimental; PMID:17704773)

Literature: PMID:17584611, PMID:17704773

Enzyme classification: EC 6.4.1.12, didemethylasterriquinone D synthase
Cross-references: MetaCyc RXN-15608
Rhea entry RHEA:72975.
